Organism: Pseudomonas aeruginosa PAO1
Location: Unknown
Specific function: protein binding

Gene Ontology
Function: protein binding

Protein: probable glutathione S-transferase (PA4401)